MIBiG BGC0000637: carotenoid

Organism: Corynebacterium glutamicum (NCBI taxon 1718)
Biosynthetic class: terpene
Locus: AF159510.1
Annotation: completeness unknown, quality questionable.

Compounds
- carotenoid: C46H90O6, 738.6737 Da; SMILES C[C@H](CCCCC(C)CCC[C@@H](C)CCCC(C)CCC=C(C)C)CCC[C@H](C)CCC[C@H](C)CCCC(C)(C)O[C@@H]1[C@@H]([C@H]([C@@H]([C@H](O1)CO)O)O)O; database ids pubchem:446841

Genes, in cluster order
- crtE (AAK64296.1; 382 aa, + strand): GGPP synthase. predicted role: biosynthetic, additional
- AAK64297.1 (730 aa, + strand): unknown. predicted role: biosynthetic, additional
- crtB (AAK64298.1; 304 aa, + strand): phytoene synthase. predicted role: biosynthetic; domains phytoene_synt
- crtI (AAK64299.1; 549 aa, + strand): phytoene desaturase. predicted role: biosynthetic, additional; domains DAO
- crtYe (AAK64300.1; 149 aa, + strand): C50 carotenoid epsilon cyclase
- crtYf (AAK64301.1; 130 aa, + strand): C50 carotenoid epsilon cyclase
- crtEb (AAK64302.1; 287 aa, + strand): lycopene elongase. predicted role: biosynthetic, additional; domains ubiA
- AAK64303.1 (287 aa, - strand): unknown

References: PMID 11432736